Other Amino Acid Metabolism in Geobacter sulfurreducens PCA
Subsystem of Published model iJS747, a genome-scale metabolic model of Geobacter sulfurreducens PCA. It holds 2 reactions and 1 gene.
The model file names no subsystems; reactions are grouped by the subsystem or pathway that their identifiers have in BiGG, VMH, KEGG or MetaCyc, so a group may be only a fragment of its pathway.

1. nitrilase, EC 3.5.5.1
   aprop + 2 h2o => ala-L + nh4  (cytoplasm)
   Genes: GSU0029

2. nitrilase, EC 3.5.5.1
   acybut + 2 h2o => glu-L + nh4  (cytoplasm)
   Genes: GSU0029